Potassium Iodide
Rattus norvegicus, Comparative Toxicogenomics Database, MeSH D011193

Potassium Iodide results in decreased expression of protein:
- Bcl2, Birc5, Ccnd1, Cdh1, Cdh2, Cdk4, Ctnnb1, F11r, Hmox1, Itgb1, Kit, Marveld2, Nfe2l2, Pcna, Ptk2 (PMID 32593569)

Potassium Iodide results in decreased expression of mRNA:
- Ar, Cldn1, Cldn5, Cxadr, Fn1, Kit, Ocln, Testin, Tjp1 (PMID 32593569)
- Gpx1, Pten, Ptpn1, Slc5a5, Txnrd1 (PMID 38013145)

Potassium Iodide results in increased expression of protein:
- Bax, Bid, Casp3, Casp9, Cycs, Fst, Sod1, Tp53 (PMID 32593569)

Potassium Iodide results in increased phosphorylation of protein:
- Akt1 (PMID 38013145)

Potassium Iodide results in increased expression of protein modified form:
- Parp1 (PMID 32593569)

Potassium Iodide results in decreased expression of protein modified form:
- Ptk2 (PMID 32593569)

Potassium Iodide results in increased expression of mRNA:
- Tgfb1 (PMID 38013145)

Interactions in context:
- NOX4 protein affects the reaction [Potassium Iodide results in increased phosphorylation of AKT1 protein] (PMID 38013145)
- Selenium inhibits the reaction [Potassium Iodide results in increased phosphorylation of AKT1 protein] (PMID 38013145)
- Potassium Iodide inhibits the reaction [TSHB protein results in increased expression of DUOX1 mRNA] (PMID 27568464)
- Potassium Iodide inhibits the reaction [TSHB protein results in increased expression of DUOX2 mRNA] (PMID 27568464)
- [bisphenol A co-treated with diisopropanolnitrosamine co-treated with Potassium Iodide] results in increased expression of ESR1 protein (PMID 29050248)
- [Potassium Iodide co-treated with diisopropanolnitrosamine] results in increased expression of ESR1 protein (PMID 29050248)
- [Potassium Iodide co-treated with TSHB protein co-treated with FOXE1 protein] binds to TG promoter (PMID 27568464)
- [Potassium Iodide co-treated with TSHB protein co-treated with FOXE1 protein] binds to TPO promoter (PMID 27568464)
- Potassium Iodide inhibits the reaction [TSHB protein results in increased expression of FOXE1 mRNA] (PMID 27568464)
- Potassium Iodide inhibits the reaction [TSHB protein results in increased expression of FOXE1 protein] (PMID 27568464)
- [2-(4-morpholinyl)-8-phenyl-4H-1-benzopyran-4-one co-treated with Potassium Iodide] results in increased expression of GPX1 mRNA (PMID 38013145)
- Selenium inhibits the reaction [Potassium Iodide results in decreased expression of GPX1 mRNA] (PMID 38013145)
- [Potassium Iodide co-treated with TSHB protein co-treated with NKX2-1 protein] binds to SLC5A5 enhancer (PMID 27568464)
- [Potassium Iodide co-treated with TSHB protein co-treated with NKX2-1 protein] binds to TG promoter (PMID 27568464)
- [Potassium Iodide co-treated with TSHB protein co-treated with NKX2-1 protein] binds to TPO promoter (PMID 27568464)
- Potassium Iodide inhibits the reaction [TSHB protein results in increased expression of NKX2-1 mRNA] (PMID 27568464)
- Potassium Iodide inhibits the reaction [Propylthiouracil results in increased expression of and results in increased activity of ODC1 protein] (PMID 8882155)
- Potassium Iodide inhibits the reaction [TSHB protein promotes the reaction [PAX8 protein binds to SLC5A5 enhancer]] (PMID 27568464)
- Potassium Iodide inhibits the reaction [TSHB protein promotes the reaction [PAX8 protein binds to SLC5A5 promoter]] (PMID 27568464)
- Potassium Iodide inhibits the reaction [TSHB protein promotes the reaction [PAX8 protein binds to TG promoter]] (PMID 27568464)
- Potassium Iodide inhibits the reaction [TSHB protein promotes the reaction [PAX8 protein binds to TPO promoter]] (PMID 27568464)
- Potassium Iodide inhibits the reaction [TSHB protein results in increased expression of PAX8 mRNA] (PMID 27568464)
- Potassium Iodide inhibits the reaction [TSHB protein results in increased expression of PAX8 protein] (PMID 27568464)
- [Potassium Iodide co-treated with diisopropanolnitrosamine] results in increased expression of PCNA protein (PMID 29050248)
- Selenium inhibits the reaction [Potassium Iodide results in decreased expression of PTPN1 mRNA] (PMID 38013145)
- 2-(4-morpholinyl)-8-phenyl-4H-1-benzopyran-4-one inhibits the reaction [Potassium Iodide results in decreased expression of SLC5A5 mRNA] (PMID 38013145)
- 4-(5-benzo(1,3)dioxol-5-yl-4-pyridin-2-yl-1H-imidazol-2-yl)benzamide inhibits the reaction [Potassium Iodide results in decreased expression of SLC5A5 mRNA] (PMID 38013145)
- Potassium Iodide inhibits the reaction [TSHB protein results in increased expression of SLC5A5 mRNA] (PMID 27568464)
- Potassium Iodide inhibits the reaction [TSHB protein results in increased expression of SLC5A5 protein] (PMID 27568464)
- Selenium inhibits the reaction [Potassium Iodide results in decreased expression of SLC5A5 mRNA] (PMID 38013145)
- Potassium Iodide inhibits the reaction [TSHB protein results in increased expression of TG mRNA] (PMID 27568464)
- Potassium Iodide inhibits the reaction [TSHB protein results in increased expression of TG protein] (PMID 27568464)
- Selenium inhibits the reaction [Potassium Iodide results in increased expression of TGFB1 mRNA] (PMID 38013145)
- Potassium Iodide inhibits the reaction [TSHB protein results in increased expression of TPO mRNA] (PMID 27568464)
- Potassium Iodide inhibits the reaction [TSHB protein results in increased expression of TPO protein] (PMID 27568464)
- [diisopropanolnitrosamine co-treated with Potassium Iodide] results in increased expression of TSHB protein (PMID 29050248)
- 2-(4-morpholinyl)-8-phenyl-4H-1-benzopyran-4-one inhibits the reaction [Potassium Iodide results in decreased expression of TXNRD1 mRNA] (PMID 38013145)
- Selenium inhibits the reaction [Potassium Iodide results in decreased expression of TXNRD1 mRNA] (PMID 38013145)

Effects on cell and tissue processes:
- Potassium Iodide affects the reaction [Methimazole results in increased apoptotic process], in Thyroid Gland (PMID 10718548)
- [Potassium Iodide co-treated with TSHB protein] affects cellular calcium ion homeostasis, in Thyroid Gland, Cell Line, Intracellular Space (PMID 27568464)
- [[Potassium Iodide co-treated with TSHB protein] affects cellular calcium ion homeostasis] which affects the abundance of Calcium, in Thyroid Gland, Cell Line, Intracellular Space (PMID 27568464)
- Potassium Iodide results in increased detection of oxidative stress, in Testis (PMID 32593569)
- Potassium Iodide inhibits the reaction [[TSHB protein affects glucose import] which results in increased uptake of Deoxyglucose], in Thyroid Gland, Cell Line (PMID 27568464)
- [Potassium Iodide co-treated with TSHB protein] affects hydrogen peroxide metabolic process, in Thyroid Gland, Cell Line (PMID 27568464)
- [[Potassium Iodide co-treated with TSHB protein] affects hydrogen peroxide metabolic process] which affects the abundance of Hydrogen Peroxide, in Thyroid Gland, Cell Line (PMID 27568464)
- Potassium Iodide inhibits the reaction [[TSHB protein affects iodide transport] which results in increased uptake of Iodine-125], in Thyroid Gland, Cell Line (PMID 27568464)
- Potassium Iodide results in increased negative regulation of establishment of Sertoli cell barrier, in Testis (PMID 32593569)
- Potassium Iodide results in increased negative regulation of flagellated sperm motility, in Spermatozoa (PMID 32593569)
- Potassium Iodide results in increased positive regulation of apoptotic process, in Spermatozoa (PMID 32593569)
- Potassium Iodide results in decreased protein tyrosine phosphatase activity, in Thyroid Gland, Cell Line (PMID 38013145)
- Selenium inhibits the reaction [Potassium Iodide results in decreased protein tyrosine phosphatase activity], in Thyroid Gland, Cell Line (PMID 38013145)
- Potassium Iodide affects reactive oxygen species metabolic process, in Thyroid Gland, Cell Line (PMID 38013145)
- [Potassium Iodide affects reactive oxygen species metabolic process] which results in increased abundance of Reactive Oxygen Species, in Thyroid Gland, Cell Line, Intracellular Space (PMID 38013145)
- Selenium inhibits the reaction [[Potassium Iodide affects reactive oxygen species metabolic process] which results in increased abundance of Reactive Oxygen Species], in Thyroid Gland, Cell Line, Intracellular Space (PMID 38013145)
- Potassium Iodide results in decreased spermatogenesis, in Testis (PMID 32593569)
